Curated chemical-gene interactions, Comparative Toxicogenomics Database
Organism: Homo sapiens

Effects on cell and tissue processes:
- [Methyl Methanesulfonate results in increased DNA catabolic process] which results in increased alkylation of the compound, in Lymphoid Progenitor Cells, Cell Line, Tumor (PMID 34196753)
- [potassium bromate results in increased DNA catabolic process] which results in increased oxidation of the compound, in Lymphoid Progenitor Cells, Cell Line, Tumor (PMID 34196753)
- 1,2-Dihydroxybenzene-3,5-Disulfonic Acid Disodium Salt inhibits the reaction [[Chlorpyrifos results in increased DNA modification] which results in increased oxidation of the compound], in Bronchi, Epithelial Cells, Cell Line (PMID 29359425)
- 1,2-Dihydroxybenzene-3,5-Disulfonic Acid Disodium Salt inhibits the reaction [[Glyphosate results in increased DNA modification] which results in increased oxidation of the compound], in Bronchi, Epithelial Cells, Cell Line (PMID 29359425)
- [2-amino-1-methyl-6-phenylimidazo(4,5-b)pyridine results in increased DNA modification] which results in increased oxidation of the compound, in Hep G2 Cells (PMID 20583320)
- [2-amino-3,8-dimethylimidazo(4,5-f)quinoxaline results in increased DNA modification] which results in increased oxidation of the compound, in Hep G2 Cells (PMID 20583320)
- [3,4,8-trimethylimidazo(4,5-f)quinoxalin-2-amine results in increased DNA modification] which results in increased oxidation of the compound, in Hep G2 Cells (PMID 20583320)
- Acetylcysteine inhibits the reaction [[Chlorpyrifos results in increased DNA modification] which results in increased oxidation of the compound], in Bronchi, Epithelial Cells, Cell Line (PMID 29359425)
- Acetylcysteine inhibits the reaction [[Glyphosate results in increased DNA modification] which results in increased oxidation of the compound], in Bronchi, Epithelial Cells, Cell Line (PMID 29359425)
- Catechin inhibits the reaction [[2-amino-1-methyl-6-phenylimidazo(4,5-b)pyridine results in increased DNA modification] which results in increased oxidation of the compound], in Hep G2 Cells (PMID 20583320)
- Catechin inhibits the reaction [[2-amino-3,8-dimethylimidazo(4,5-f)quinoxaline results in increased DNA modification] which results in increased oxidation of the compound], in Hep G2 Cells (PMID 20583320)
- Catechin inhibits the reaction [[3,4,8-trimethylimidazo(4,5-f)quinoxalin-2-amine results in increased DNA modification] which results in increased oxidation of the compound], in Hep G2 Cells (PMID 20583320)
- [Chlorpyrifos results in increased DNA modification] which results in increased oxidation of the compound, in Bronchi, Epithelial Cells, Cell Line (PMID 29359425)
- [Chlorpyrifos results in increased DNA modification] which results in increased oxidation of the compound, in Neural Stem Cells, Cell Line, Tumor (PMID 29359425)
- [Glyphosate results in increased DNA modification] which results in increased oxidation of the compound, in Bronchi, Epithelial Cells, Cell Line (PMID 29359425)
- [Glyphosate results in increased DNA modification] which results in increased oxidation of the compound, in Neural Stem Cells, Cell Line, Tumor (PMID 29359425)
- [Pesticides results in increased DNA modification] which results in increased oxidation of the compound, in Lymphocytes (PMID 29359425)

Compound: Purines (MeSH D011687)
